Dependency of a therapy-resistant state of cancer cells on a lipid peroxidase pathway
Dependency of a therapy-resistant state of cancer cells on a lipid peroxidase pathway. Vasanthi S. Viswanathan, et al. Nature. 2017 Jul 27;547(7664):453-457. PMC5667900, F4

This pathway centres on the ZEB1-dependent synthesis, storage and use of long-chain PUFAs, which are susceptible to becoming reactive lipid peroxides through the action of lipoxygenase enzymes. GPX4 dissipates these reactive peroxides and prevents their downstream iron-dependent reactions that ultimately result in ferroptotic cell death. Red text denotes chemical perturbations used to probe and uncover this circuitry; blue text denotes genetic perturbations that have been carried out. ACSL4, acyl-CoA synthetase long-chain family member 4; ALOX, arachidonate lipoxygenase; ALOXi, ALOX inhibitor; BSO, buthionine sulfoximine; GPX4, glutathione peroxidase 4; LPCAT3, lysophosphatidylcholine acyltransferase 3; sec-tRNA, selenocyteine tRNA; TGFβ, transforming growth factor-β; ZEB1, zinc finger E-box binding homeobox 1.

Automatic matches of the figure's words to Homo sapiens gene names (unchecked): SLC7A11, SLC3A2, ACSL4, ZEB1, LPCAT3, GPX4, HFE
